EC 2.4.1.207: xyloglucan:xyloglucosyl transferase (BRENDA) (part 15 of 15)
Reaction: breaks a beta-(1->4) bond in the backbone of a xyloglucan and transfers the xyloglucanyl segment on to O-4 of the non-reducing terminal glucose residue of an acceptor, which can be a xyloglucan or an oligosaccharide of xyloglucan

Organism:
- Ohwi and Ohashi, cv. Takara; Vigna angularis [Nishitani 1992]

Specific activity (µmol/min/mg):
- additional information; Vigna angularis [Nishitani 1992]

pH Optimum:
- 5.8; Vigna angularis [Nishitani 1992]
- 6 assay at; Pinus radiata [Valenzuela 2014]

References:
[Nishitani 1992] Nishitani, K.; Tominaga, R. Endo-xyloglucan transferase, a novel class of glycosyltransferase that catalyzes transfer of a segment of xyloglucan molecule to another xyloglucan molecule (1992), J. Biol. Chem., 267, 21058-21064.
[Valenzuela 2014] Valenzuela, C.; Ramos, P.; Carrasco, C.; Moya-Leon, M.; Herrera, R. Cloning and characterization of a xyloglucan endo-transglycosylase/hydrolase gene expressed in response to inclination in radiata pine seedlings (2014), Tree Genet. Genomes, 10, 1305-1315.